# Anhydro-N-acetylmuramic acid kinase (anmK, UniProt P77570)

Organism: Escherichia coli K-12
EC: 2.7.1.170

## Function
Involved in ATP binding. Catalyzes the specific phosphorylation of 1,6-anhydro-N- acetylmuramic acid (anhMurNAc) with the simultaneous cleavage of the 1,6-anhydro ring, generating MurNAc-6-P. Is required for the utilization of anhMurNAc either imported from the medium or derived from its own cell wall murein, and thus plays a role in cell wall recycling.

## Reactions catalysed
1,6-anhydro-N-acetyl-β-muramate + Adenosine triphosphate + Water => N-Acetylmuramate 6-phosphate + Adenosine diphosphate + Hydrogen Ion